The proposed mechanism by which Fraxini cortex and Andrographis herba treat E
The effects of Fraxini cortex and Andrographis herba on Escherichia coli-induced diarrhea in chicken. Yunying Wang, et al. Poult Sci. 2025 Feb;104(2). PMC11810841, F10

A model of the proposed mechanism by which Fraxini cortex and Andrographis herba treat E. coli-induced diarrhea in chicken. This scheme illustrates that Fraxini cortex and Andrographis herba exert therapeutic effects by regulating intestinal flora, metabolic pathway and MAPK signal pathway

Text mining of the figure suggests these Homo sapiens genes: MAPK8, MAPK9, MAPK10, EPHB2, MAPK1, MAPK3, AKT1, AKT2, AKT3, CRK, MAPK14, AIMP2, GRAP2, AHSA1, POLDIP2, MAPK11, MAPK12, MAPK13, SERPINF2
